Organism: Xenopus tropicalis

Ligands in cell-cell communication lists:
- igfbp4: listed by ConnectomeDB2025; PMID 18528331
- rspo1: listed by ConnectomeDB2025; inferred from the human pair; PMID 16543246
- rspo3: listed by ConnectomeDB2025; inferred from the human pair; PMID 16543246
- wnt1: listed by ConnectomeDB2025; inferred from the human pair; PMID 28733458
- wnt10a: listed by ConnectomeDB2025; inferred from the human pair; PMID 28733458
- wnt11 (Protein Wnt-11): listed by ConnectomeDB2025; inferred from the human pair; PMID 29717114
- wnt2: listed by ConnectomeDB2025; inferred from the human pair; PMID 23815780
- wnt2b: listed by ConnectomeDB2025; inferred from the human pair; PMID 39229119
- wnt3: listed by ConnectomeDB2025; PMID 18528331
- wnt3a: listed by ConnectomeDB2025; inferred from the human pair; PMID 20093360, 22303445, 25605717, 30304675
- wnt4: listed by ConnectomeDB2025; inferred from the human pair; PMID 25605717
- wnt5a: listed by ConnectomeDB2025; inferred from the human pair; PMID 20093360, 25605717
- wnt5b: listed by ConnectomeDB2025; inferred from the human pair; PMID 20093360, 25605717, 26849959
- wnt7a: listed by ConnectomeDB2025; inferred from the human pair; PMID 28733458, 30304675
- wnt7b: listed by ConnectomeDB2025; inferred from the human pair; PMID 28733458
- wnt8a: listed by ConnectomeDB2025; inferred from the human pair; PMID 28733458
- wnt9a: listed by ConnectomeDB2025; inferred from the human pair; PMID 28733458
- wnt9b: listed by ConnectomeDB2025; inferred from the human pair; PMID 20093360, 28733458

Receptor: fzd8